Organism: Homo sapiens

Receptors in cell-cell communication lists:
1. SLC5A1 (Sodium/glucose cotransporter 1): listed by MetaLinksDB; metabolite inhibition; score 991
2. SLC5A11 (Sodium/myo-inositol cotransporter 2): listed by MetaLinksDB; metabolite inhibition; score 918
3. SLC5A2 (Sodium/glucose cotransporter 2): listed by MetaLinksDB; metabolite inhibition; score 992
4. SLC5A3 (Sodium/myo-inositol cotransporter): listed by MetaLinksDB; metabolite inhibition; score 500
5. SLC5A9 (Sodium/glucose cotransporter 4): listed by MetaLinksDB; metabolite inhibition; score 449

Ligand: Phlorizin